RHEA:63556: dynorphin A-(1-13) + H2O = dynorphin A-(1-12) + L-lysine

Left side:
- dynorphin A-(1-13) [dynorphin A-(1-13)(5+)]: CHEBI:147381; formula C75H131N24O15, charge 5; SMILES CC[C@H](C)[C@H](NC(=O)[C@H](CCCNC(N)=[NH2+])NC(=O)[C@H](CCCNC(N)=[NH2+])NC(=O)[C@H](CC(C)C)NC(=O)[C@H](Cc1ccccc1)NC(=O)CNC(=O)CNC(=O)[C@@H]([NH3+])Cc1ccc(O)cc1)C(=O)N[C@@H](CCCNC(N)=[NH2+])C(=O)N1CCC[C@H]1C(=O)N[C@@H](CCCC[NH3+])C(=O)N[C@@H](CC(C)C)C(=O)N[C@@H](CCCC[NH3+])C(=O)[O-]
- H2O [water]: CHEBI:15377; formula H2O, charge 0; SMILES O
Right side:
- dynorphin A-(1-12) [dynorphin A-(1-12)(4+)]: CHEBI:147383; formula C69H118N22O14, charge 4; SMILES CC[C@H](C)[C@H](NC(=O)[C@H](CCCNC(N)=[NH2+])NC(=O)[C@H](CCCNC(N)=[NH2+])NC(=O)[C@H](CC(C)C)NC(=O)[C@H](Cc1ccccc1)NC(=O)CNC(=O)CNC(=O)[C@@H]([NH3+])Cc1ccc(O)cc1)C(=O)N[C@@H](CCCNC(N)=[NH2+])C(=O)N1CCC[C@H]1C(=O)N[C@@H](CCCC[NH3+])C(=O)N[C@@H](CC(C)C)C(=O)[O-]
- L-lysine [L-lysinium(1+)]: CHEBI:32551; formula C6H15N2O2, charge 1; SMILES [NH3+]CCCC[C@H]([NH3+])C(=O)[O-]
Reaction SMILES (left to right): CC[C@H](C)[C@H](NC(=O)[C@H](CCCNC(N)=[NH2+])NC(=O)[C@H](CCCNC(N)=[NH2+])NC(=O)[C@H](CC(C)C)NC(=O)[C@H](CC1=CC=CC=C1)NC(=O)CNC(=O)CNC(=O)[C@@H]([NH3+])CC1=CC=C(O)C=C1)C(=O)N[C@@H](CCCNC(N)=[NH2+])C(=O)N1CCC[C@H]1C(=O)N[C@@H](CCCC[NH3+])C(=O)N[C@@H](CC(C)C)C(=O)N[C@@H](CCCC[NH3+])C(=O)[O-].[H]O[H]>>CC[C@H](C)[C@H](NC(=O)[C@H](CCCNC(N)=[NH2+])NC(=O)[C@H](CCCNC(N)=[NH2+])NC(=O)[C@H](CC(C)C)NC(=O)[C@H](CC1=CC=CC=C1)NC(=O)CNC(=O)CNC(=O)[C@@H]([NH3+])CC1=CC=C(O)C=C1)C(=O)N[C@@H](CCCNC(N)=[NH2+])C(=O)N1CCC[C@H]1C(=O)N[C@@H](CCCC[NH3+])C(=O)N[C@@H](CC(C)C)C(=O)[O-].[NH3+]CCCC[C@H]([NH3+])C(=O)[O-]
Status: approved, chemically balanced.

Enzymes curated in Swiss-Prot (6 proteins, 6 organisms):
- Homo sapiens (Human): ACE2, Angiotensin-converting enzyme 2 (Q9BYF1; physiological direction left-to-right; experimental; PMID:11815627)
- Bos taurus (Bovine): ACE2, Angiotensin-converting enzyme 2 (Q58DD0; physiological direction left-to-right; by similarity)
- Felis catus (Cat) (Felis silvestris catus): ACE2, Angiotensin-converting enzyme 2 (Q56H28; physiological direction left-to-right; by similarity)
- Mus musculus (Mouse): Ace2, Angiotensin-converting enzyme 2 (Q8R0I0; physiological direction left-to-right; by similarity)
- Pongo abelii (Sumatran orangutan) (Pongo pygmaeus abelii): ACE2, Angiotensin-converting enzyme 2 (Q5RFN1; physiological direction left-to-right; by similarity)
- Rattus norvegicus (Rat): Ace2, Angiotensin-converting enzyme 2 (Q5EGZ1; physiological direction left-to-right; by similarity)

Literature: PMID:11815627
